Organism: Homo sapiens
Source: DisGeNet, disease

Members (3):
1. C9, CFP, SLC11A1

Category: Meningitis, Meningococcal, Serogroup W-135